Organism: Clostridium kluyveri (strain ATCC 8527 / DSM 555 / NBRC 12016 / NCIMB 10680 / K1)

Sub-pathway: glycine from L-serine
Step 1 of 1: Serine hydroxymethyltransferase, gene glyA (CKL_1284), UniProt A5N7P5, EC 2.1.2.1
  (6R)-5,10-methylene-5,6,7,8-tetrahydrofolate + glycine + H2O = (6S)-5,6,7,8-tetrahydrofolate + L-serine [RHEA:15481]
  Cofactors: pyridoxal 5'-phosphate
  Location: Cytoplasm
  Function: Catalyzes the reversible interconversion of serine and glycine with tetrahydrofolate (THF) serving as the one-carbon carrier. This reaction serves as the major source of one-carbon groups required for the biosynthesis of purines, thymidylate, methionine, and other important biomolecules. Also exhibits THF-independent aldolase activity toward beta-hydroxyamino acids, producing glycine and aldehydes, via a retro-aldol mechanism.
  Evidence for the pathway: by sequence model

Pathway: glycine biosynthesis (amino-acid biosynthesis) in Clostridium kluyveri (strain ATCC 8527 / DSM 555 / NBRC 12016 / NCIMB 10680 / K1).
